# Acads, acyl-Coenzyme A dehydrogenase, short chain (Mus musculus)

Lipid-related gene in the LIPID MAPS Proteome Database (LMP002888). Gene ID 11409. UniProt Q07417.

Synonyms: AI196007; Bcd-1; Bcd1; Hdlq8; SCAD
Alternate names: short-chain specific acyl-CoA dehydrogenase, mitochondrial; butyryl-CoA dehydrogenase
Map Location: 5 F 5 55.99 cM
EC Number: 1.3.8.1
Summary: This gene encodes a homotetrameric mitochondrial flavoprotein and is a member of the acyl-CoA dehydrogenase family. Members of this family catalyze the first step of fatty acid beta-oxidation, forming a C2-C3 trans-double bond in a FAD-dependent reaction. As beta-oxidation cycles through its four steps, each member of the Acyl-CoA dehydrogenase family works at an optimum fatty acid chain-length. This enzyme has its optimum at C(four)-CoA. In mice, deficiency of this gene has been linked to cold sensitivity and increased high-density lipoprotein levels. [provided by RefSeq, Nov 2012]
Catalytic Activity: Butanoyl-CoA + electron-transfer flavoprotein = 2-butenoyl-CoA + reduced electron-transfer flavoprotein.
Cofactor: Name=FAD; Xref=ChEBI:CHEBI:57692;
Pathway: Lipid metabolism; mitochondrial fatty acid beta- oxidation.
Similarity: Belongs to the acyl-CoA dehydrogenase family. {ECO:0000305}.
Subcellular Location: Mitochondrion matrix.
Subunit: Homotetramer.
KEGG pathways: Carbon metabolism; Fatty acid degradation
Reactome pathways: Beta oxidation of hexanoyl-CoA to butanoyl-CoA
GO function: acyl-CoA dehydrogenase activity (IEA); butyryl-CoA dehydrogenase activity (IEA); fatty-acyl-CoA binding (IEA); flavin adenine dinucleotide binding (IEA)
GO process: butyrate catabolic process (IEA); fatty acid beta-oxidation using acyl-CoA dehydrogenase (IEA); protein homotetramerization (IEA); response to glucocorticoid (IEA); response to starvation (IEA)
GO component: mitochondrial membrane (IEA); mitochondrion (IDA); nucleus (IEA)
Domains: Acyl-CoA dehydrogenase, conserved site; Acyl-CoA dehydrogenase/oxidase C-terminal; Acyl-CoA dehydrogenase/oxidase, N-terminal; Acyl-CoA dehydrogenase/oxidase, N-terminal and middle domain; Acyl-CoA oxidase/dehydrogenase, central domain